NAD(+) biosynthesis in Mycobacterium sp. (strain KMS)

Class: Cofactor biosynthesis

Sub-pathway: deamido-NAD(+) from nicotinate D-ribonucleotide
Step 1 of 1: Probable nicotinate-nucleotide adenylyltransferase, gene nadD (Mkms_3603), UniProt A1UIY9, EC 2.7.7.18
  nicotinate beta-D-ribonucleotide + ATP + H(+) = deamido-NAD(+) + diphosphate [RHEA:22860]
  Function: Catalyzes the reversible adenylation of nicotinate mononucleotide (NaMN) to nicotinic acid adenine dinucleotide (NaAD).
  Evidence for the pathway: by sequence model

Sub-pathway: quinolinate from iminoaspartate
Step 1 of 1: Quinolinate synthase, gene nadA (Mkms_3128), UniProt A1UHL4, EC 2.5.1.72
  iminosuccinate + dihydroxyacetone phosphate => quinolinate + phosphate + 2 H2O + H(+) [RHEA:25888]
  Cofactors: [4Fe-4S] cluster
  Location: Cytoplasm
  Function: Catalyzes the condensation of iminoaspartate with dihydroxyacetone phosphate to form quinolinate.
  Evidence for the pathway: by sequence model
